Organism: Homo sapiens
Source: UniProt keyword, keyword

Members (173):
1. ALDH3B1, ALDH3B2, BROX, CAMK1G, CDC42, CENPE, CENPF, CLN3, CNP, CPLX3, CPLX4, CRACR2A, DIRAS1, DIRAS2, DIRAS3, DNAJA1, DNAJA2, DNAJA4, DNAJB2, EHBP1, ERAS, FBXL2, GBP1, GBP2, GBP5, GNG10, GNG11, GNG12, GNG13, GNG2, GNG3, GNG4, GNG5, GNG5B, GNG7, GNG8, GNGT1, GNGT2, GRK1, GRK7, HRAS, INPP5A, INPP5B, INPP5E, KRAS, LMNA, LMNB1, LMNB2, MIEN1, MRAS
2. NAP1L1, NRAS, OAS1, PALM, PALM3, PDE6A, PDE6B, PDE6C, PEX19, PHKA1, PHKA2, PHKB, PLA2G4C, PPP1R16A, PPP1R16B, PRICKLE1, PRICKLE2, PTGIR, PTP4A1, PTP4A2, PTP4A3, RAB10, RAB11A, RAB11B, RAB12, RAB13, RAB14, RAB15, RAB17, RAB18, RAB19, RAB1A, RAB1B, RAB1C, RAB20, RAB21, RAB22A, RAB23, RAB24, RAB25, RAB26, RAB27A, RAB27B, RAB28, RAB29, RAB2A, RAB2B, RAB30, RAB31, RAB32
3. RAB33A, RAB33B, RAB34, RAB35, RAB36, RAB37, RAB38, RAB39A, RAB39B, RAB3A, RAB3B, RAB3C, RAB3D, RAB40A, RAB40AL, RAB40B, RAB40C, RAB41, RAB42, RAB43, RAB44, RAB4A, RAB4B, RAB5A, RAB5B, RAB5C, RAB6A, RAB6B, RAB7A, RAB7B, RAB8A, RAB8B, RAB9A, RAB9B, RAC1, RAC2, RAC3, RALA, RALB, RAP1A, RAP1B, RAP1BL, RAP2A, RAP2B, RAP2C, RASD1, RASD2, RASL10A, RASL10B, RHEB
4. RHEBL1, RHOA, RHOB, RHOC, RHOD, RHOF, RHOG, RHOH, RHOJ, RHOQ, RND1, RND2, RND3, RPGR, RRAS, RRAS2, RTL8C, STK11, UBL3, UCHL1, USP32, YKT6, ZFAND2B

Category: Prenylation